Data on one enzyme class from the literature (BRENDA) (part 2 of 2)
Reaction: guanine34 in tRNA + 7-aminomethyl-7-carbaguanine = 7-aminomethyl-7-carbaguanine34 in tRNA + guanine
Natural substrates and products in Escherichia coli: post-translational modification of tRNA [Okada 1979]; formation of queuosine [Okada 1979]; guanine34 in tRNA + 7-aminomethyl-7-carbaguanine -> 7-aminomethyl-7-carbaguanine34 in tRNA + guanine (the enzyme is responsible for the posttranscriptional modification of specific tRNAs (Asn, Asp, His and Tyr) with queuine. The enzyme catalyzes base exchange of guanosine34 with 7-aminomethyl-7-deazaguanine) [Garcia 1993]; guanine34 in tRNA + 7-aminomethyl-7-carbaguanine -> 7-aminomethyl-7-carbaguanine34 in tRNA + guanine (the enzyme catalyzes the posttranscriptional base exchange of the queuosine precursor 7-(aminomethyl)-7-deazaguanine with the genetically encoded guanine in tRNAASp, tRNAAsn, tRNAHis and tRNATyr) [Reuter 1994]; guanine34 in tRNA + 7-aminomethyl-7-carbaguanine -> 7-aminomethyl-7-carbaguanine34 in tRNA + guanine (the enzyme exchanges the genetically encoded guanine at position 34 with a queuine precursor 7-(aminomethyl)-7-deazaguanine) [Nonekowski 2001]
Substrates and products in Escherichia coli: 7-(cyano)-7-deazaguanine + tRNAguanine -> guanine + tRNA(7-(cyano)-7-deazaguanine) (product: inserted 7-(cyano)-7-deazaguanine is located in the first position of the anticodon) [Okada 1979]; guanine + tRNAguanine <=> tRNAguanine + guanine [Okada 1979]; guanine34 in tRNA + 7-aminomethyl-7-carbaguanine => 7-aminomethyl-7-carbaguanine34 in tRNA + guanine (E. coli preQ0-tRNATyr, containing7-(cyano)-7-deazaguanine in the anticodon and E. coli guaninetRNATyr containing guanosine in the anticodon are good acceptors) [Okada 1979]; guanine34 in tRNA + 7-aminomethyl-7-carbaguanine -> 7-aminomethyl-7-carbaguanine34 in tRNA + guanine [Garcia 1993, Reuter 1994, Nonekowski 2001, Hurt 2007]; 2-amino-5-(fluoromethyl)pyrrolo[2,3-d]pyrimidin-4(3H)-one + tRNAguanine -> guanine + tRNA2-amino-5-(fluoromethyl)pyrrolo[2,3-d]pyrimidin-4(3H)-one (2-amino-5-(fluoromethyl)pyrrolo[2,3-d]pyrimidin-4(3H)-one appears to partition between: 1. normal turnover, 2. inactivation, 3. an alternative processing to an unidentrified fluoride-released product) [Hoops 1995]; guanine34 in tRNA + queuine -> queuine34 in tRNA + guanine [Hurt 2007]; pre-queuine 1 + virF minihelix RNA -> ? [Hurt 2007]; pre-queuine 1 + virF mRNA -> ? (TGT may modulate the translation of VirF via modification of the virF mRNA) [Hurt 2007]; 7-aminomethyl-7-carbaguanine + [RNAECYMA]-2'-deoxyguanine 34 -> guanine + [RNAECYMA]-2'-deoxy-pre Q1 (TGT-RNA covalent intermediate) [Garcia 2009]; 7-aminomethyl-7-carbaguanine + [RNAECYMA]-guanine -> guanine + [RNAECYMA]-pre Q1 (hairpin RNA corresponding to the tRNAtyr anticodon stem-loop motif, TGT-RNA covalent intermediate) [Garcia 2009]; 7-aminomethyl-7-carbaguanine + [tRNA]-guanine -> guanine + [tRNA]-pre Q1 (the TGT-RNA covalent complex is kinetically capable of occurring on the TGT reaction pathway. Dissociation of product RNA from the enzyme is overall rate-limiting in the steady state. Role for the 2'-hydroxyl group of the ribose in the TGT reaction) [Garcia 2009]
Inhibitors (-) in Escherichia coli: dimethylsuberimidate (inactivates by cross-linking, tRNA protects) [Garcia 1993]; ethylacetimidate [Garcia 1993]; 2-amino-5-(fluoromethyl)pyrrolo[2,3-d]pyrimidin-4(3H)-one (inactivation and competitive inhibition. 2-amino-5-(fluoromethyl)pyrrolo[2,3-d]pyrimidin-4(3H)-one appears to partition between: 1. normal turnover, 2. inactivation, 3. an alternative processing to an unidentrified fluoride-released product) [Hoops 1995]
Ki in Escherichia coli: 0.114 mM for 2-amino-5-(fluoromethyl)pyrrolo[2,3-d]pyrimidin-4(3H)-one (,competitive inhibition) [Hoops 1995]; 0.136 mM for 2-amino-5-(fluoromethyl)pyrrolo[2,3-d]pyrimidin-4(3H)-one (inactivation) [Hoops 1995]
KM in Escherichia coli: 0.000014 mM for 7-(aminomethyl)-7-deazaguanine [Okada 1979]; 0.000053 mM for guanine [Okada 1979]; 0.0001 mM for guanine (histidine-tagged wild-type enzyme, pH 7.3) [Kittendorf 2001]; 0.00011 mM for tRNA (histidine-tagged mutant enzyme D89E, pH 7.3) [Kittendorf 2001]; 0.00012 mM for tRNA (histidine-tagged wild-type enzyme, pH 7.3) [Kittendorf 2001]; 0.00039 mM for tRNA (histidine-tagged wild-type enzyme, pH 8.5) [Kittendorf 2001]; 0.00051 mM for tRNA (histidine-tagged mutant enzyme D89E, pH 8.5) [Kittendorf 2001]; 0.00057 mM for guanine (histidine-tagged wild-type enzyme, pH 8.5) [Kittendorf 2001]; 0.00261 mM for guanine (histidine-tagged mutant enzyme D89E, pH 7.3) [Kittendorf 2001]; 0.00632 mM for guanine (histidine-tagged mutant enzyme D89E, pH 8.5) [Kittendorf 2001]; 0.00032 mM for tRNA(Tyr) (wild-type enzyme) [Reuter 1994]; 0.0011 mM for guanine (mutant enzyme S90A) [Reuter 1994]; 0.003 mM for guanine (wild-type enzyme) [Reuter 1994]; 0.0097 mM for tRNA(Tyr) (mutant enzyme S90C) [Reuter 1994]; 0.152 mM for 2-amino-5-(fluoromethyl)pyrrolo[2,3-d]pyrimidin-4(3H)-one [Hoops 1995]; 0.00016 mM for guanine34 in tRNA (at pH 7.3) [Hurt 2007]; 0.00087 mM for virF minihelix RNA (at pH 7.3) [Hurt 2007]; 0.0018 mM for virF mRNA (at pH 7.3) [Hurt 2007]; 0.00262 mM for [RNAECYMA]-2'-deoxyguanine 34 [Garcia 2009]; 0.00287 mM for [RNAECYMA]-guanine [Garcia 2009]
kcat in Escherichia coli: 0.59 s-1 for guanine (histidine-tagged mutant enzyme D89E, pH 7.3) [Kittendorf 2001]; 0.71 s-1 for tRNA (histidine-tagged mutant enzyme D89E, pH 7.3) [Kittendorf 2001]; 0.75 s-1 for guanine (histidine-tagged mutant enzyme D89E, pH 8.5) [Kittendorf 2001]; 0.93 s-1 for tRNA (histidine-tagged mutant enzyme D89E, pH 8.5) [Kittendorf 2001]; 1.21 s-1 for guanine (histidine-tagged wild-type enzyme, pH 7.3) [Kittendorf 2001]; 1.21 s-1 for tRNA (histidine-tagged wild-type enzyme, pH 7.3) [Kittendorf 2001]; 5.85 s-1 for tRNA (histidine-tagged wild-type enzyme, pH 8.5) [Kittendorf 2001]; 7.57 s-1 for guanine (histidine-tagged wild-type enzyme, pH 8.5) [Kittendorf 2001]; 0.461 s-1 for 2-amino-5-(fluoromethyl)pyrrolo[2,3-d]pyrimidin-4(3H)-one [Hoops 1995]; 0.00011 s-1 for virF mRNA (at pH 7.3) [Hurt 2007]; 0.00033 s-1 for virF minihelix RNA (at pH 7.3) [Hurt 2007]; 0.004 s-1 for guanine34 in tRNA (at pH 7.3) [Hurt 2007]; 0.0094 s-1 for [RNAECYMA]-guanine [Garcia 2009]; 0.011 s-1 for [RNAECYMA]-2'-deoxyguanine 34 [Garcia 2009]
Variants in Escherichia coli: D89A (less than 1% of the activity of the histidine-tagged wild-type enzyme) [Kittendorf 2001]; D89C (less than 1% of the activity of the histidine-tagged wild-type enzyme) [Kittendorf 2001]; D89E (about 50% of the activity of the histidine-tagged wild-type enzyme) [Kittendorf 2001]; D89N (less than 1% of the activity of the histidine-tagged wild-type enzyme) [Kittendorf 2001]; S90A (activity of the mutant enzyme is to low to determine Vmax and Km-value) [Reuter 1994]; S90C (30fold increase in Km-value for tRNATyr and 4fold increase in Km-value for guanine) [Reuter 1994]; S90F (mutant enzyme has no detectable solubility and reduced solubility) [Reuter 1994]; D264N (is inactive and incapable of forming the covalent intermediate, while maintaining the ability to bind noncovalently to RNA) [Garcia 2009]
Cloning in Escherichia coli: overexpression of D89E, D89D, D89C and D89A in Escherichia coli [Kittendorf 2001]; mutant enzymes S90F and S90C [Reuter 1994]
Purification in Escherichia coli: wild-type and mutant enzymes D89E, D89D, D89C and D89A [Kittendorf 2001]; mutant enzyme S90F, S90C and S90A [Reuter 1994]; His-tagged TGT purified by Ni2+ affinity chromatography [Garcia 2009]
Natural substrates and products in Shigella flexneri: guanine34 in tRNA + 7-aminomethyl-7-carbaguanine -> 7-aminomethyl-7-carbaguanine34 in tRNA + guanine (the enzyme is involved in the hypermodification of cognate tRNAs, leading to the exchange of G34 by 7-methylamino-7-deazaguanine at the wobble position in the anticodon loop) [Brenk 2003]
Substrates and products in Shigella flexneri: guanine34 in tRNA + 7-aminomethyl-7-carbaguanine -> 7-aminomethyl-7-carbaguanine34 in tRNA + guanine [Brenk 2003, Hoertner 2007]
Inhibitors (-) in Shigella flexneri: 2,6-diamino-1,7-dihydro-8H-imidazo[4,5-g]quinazolin-8-one [Hoertner 2007]; 6-amino-2-(benzylamino)-1,7-dihydro-8H-imidazo[4,5-g]quinazolin-8-one [Hoertner 2007]; 6-amino-2-(methylamino)-1,7-dihydro-8H-imidazo[4,5-g]quinazolin-8-one [Hoertner 2007]; 6-amino-2-methyl-1,7-dihydro-8H-imidazo[4,5-g]quinazolin-8-one [Hoertner 2007]; 6-amino-2-[(1,3-benzodioxol-5-ylmethyl)amino]-1,7-dihydro-8H-imidazo[4,5-g]quinazolin-8-one [Hoertner 2007]; 6-amino-2-[(2-morpholin-4-ylethyl)amino]-1,7-dihydro-8H-imidazo[4,5-g]quinazolin-8-one [Hoertner 2007]; 6-amino-2-[(2-phenylethyl)amino]-1,7-dihydro-8H-imidazo[4,5-g]quinazolin-8-one [Hoertner 2007]; 6-amino-2-[(4-morpholin-4-ylbenzyl)amino]-1,7-dihydro-8H-imidazo[4,5-g]quinazolin-8-one [Hoertner 2007]; 6-amino-2-[(naphthalen-1-ylmethyl)amino]-1,7-dihydro-8H-imidazo[4,5-g]quinazolin-8-one [Hoertner 2007]; 6-amino-2-[(quinolin-4-ylmethyl)amino]-1,7-dihydro-8H-imidazo[4,5-g]quinazolin-8-one [Hoertner 2007]; 6-amino-2-[(thiophen-2-ylmethyl)amino]-1,7-dihydro-8H-imidazo[4,5-g]quinazolin-8-one [Hoertner 2007]; 6-aminoimidazol[4,5-g]quinazolin-8(7H)-one (mixed competitive-uncompetitive inhibition with respect to tRNA binding) [Hoertner 2007]
Ki in Shigella flexneri: 0.000006 mM for 6-amino-2-[(2-morpholin-4-ylethyl)amino]-1,7-dihydro-8H-imidazo[4,5-g]quinazolin-8-one [Hoertner 2007]; 0.00001 mM for 6-amino-2-[(2-phenylethyl)amino]-1,7-dihydro-8H-imidazo[4,5-g]quinazolin-8-one [Hoertner 2007]; 0.000027 mM for 6-amino-2-[(quinolin-4-ylmethyl)amino]-1,7-dihydro-8H-imidazo[4,5-g]quinazolin-8-one [Hoertner 2007]; 0.000035 mM for 6-amino-2-[(thiophen-2-ylmethyl)amino]-1,7-dihydro-8H-imidazo[4,5-g]quinazolin-8-one [Hoertner 2007]; 0.000035 mM for 6-amino-2-[(1,3-benzodioxol-5-ylmethyl)amino]-1,7-dihydro-8H-imidazo[4,5-g]quinazolin-8-one [Hoertner 2007]; 0.00004 mM for 6-amino-2-[(4-morpholin-4-ylbenzyl)amino]-1,7-dihydro-8H-imidazo[4,5-g]quinazolin-8-one [Hoertner 2007]; 0.000055 mM for 6-amino-2-[(naphthalen-1-ylmethyl)amino]-1,7-dihydro-8H-imidazo[4,5-g]quinazolin-8-one [Hoertner 2007]; 0.000058 mM for 6-amino-2-(methylamino)-1,7-dihydro-8H-imidazo[4,5-g]quinazolin-8-one [Hoertner 2007]; 0.00007 mM for 6-amino-2-(benzylamino)-1,7-dihydro-8H-imidazo[4,5-g]quinazolin-8-one [Hoertner 2007]; 0.000077 mM for 2,6-diamino-1,7-dihydro-8H-imidazo[4,5-g]quinazolin-8-one [Hoertner 2007]; 0.0016 mM for 6-amino-2-methyl-1,7-dihydro-8H-imidazo[4,5-g]quinazolin-8-one [Hoertner 2007]; 0.0041 mM for 6-aminoimidazol[4,5-g]quinazolin-8(7H)-one [Hoertner 2007]
Molecular weight in Shigella flexneri: sequence identities between prokaryotic, eukaryotic and archaebacterial enzymes [Romier 1997]
Natural substrates and products in Homo sapiens: higher expression of the subunit TGT60KD in cancer cells than in normal cells. The expression levels of the TGT60KD subunit regulate enzyme activity and the level of queuosine. TGT60KD plays significant roles in carcinogenesis [Ishiwata 2001]; the 60000 Da subunit of the enzyme plays a role in colon carcinogenesis [Ishiwata 2004]; guanine34 in tRNA + queuine -> queuine34 in tRNA + guanine [Johannsson 2018]
Localisation in Homo sapiens: cytosol [Ishiwata 2004]
Source tissue in Homo sapiens: HPB-ALL cell [Ishiwata 2001]; HUT-78 cell [Ishiwata 2001]; JURKAT cell [Ishiwata 2001]; MOLT-4F cell [Ishiwata 2001]; PEER cell [Ishiwata 2001]; colorectal cancer cell (the expression level of the 60000 Da subunit is elevated in four of five colon cancer cell lines and 83% of colon cancer tissue compared with normal tissue) [Ishiwata 2004]; colorectum (normal) [Ishiwata 2004]
Subunits in Homo sapiens: heterodimer [Johannsson 2018]
Molecular weight in Homo sapiens: sequence identities between prokaryotic, eukaryotic and archaebacterial enzymes [Romier 1997]
Crystal structure in Homo sapiens: apoenzyme and in complex with queuine, sitting or hanging drop vapor diffusion method, using 100 mM Tris pH 7.8, 200 mM KBr, 200 mM KSCN, 3% (w/v) polyglutamic acid-LM, 5% (w/v) PEG 4000 [Johannsson 2018]
Cloning in Homo sapiens: expressed in Escherichia coli BL21(DE3)-STAR cells [Johannsson 2018]
Purification in Homo sapiens: His-Talon column chromatography and Superdex S200 gel filtration [Johannsson 2018]
Metals and ions in Methanosarcina acetivorans: Mg2+ (optimal concentration : 10 mM) [Nomura 2013]
KM in Methanosarcina acetivorans: kinetic parameters of recombinant and native enzyme [Nomura 2013]
Function in Methanosarcina acetivorans: physiological function (in the first step of archaeosine biosynthesis, archaeosine tRNAguanine transglycosylase catalyzes the base exchange reaction from guanine to 7-cyano-7-deazaguanine) [Nomura 2013]
Subunits in Methanosarcina acetivorans: heterotetramer (2 * 19000 + 2 * 54000, archaeosine tRNAguanine transglycosylase is classified into full-size or split types. Although the full-size type forms a homodimeric structure, the split type forms a heterotetrameric structure, consisting of two kinds of peptide. Interaction between the two subunits may contribute to the conformational stability of split ArcTGT) [Nomura 2013]
Molecular weight in Methanosarcina acetivorans: 19000 Da (2 * 19000 + 2 * 54000, archaeosine tRNAguanine transglycosylase is classified into full-size or split types. Although the full-size type forms a homodimeric structure, the split type forms a heterotetrameric structure, consisting of two kinds of peptide. Interaction between the two subunits may contribute to the conformational stability of split ArcTGT) [Nomura 2013]; 54000 Da (2 * 19000 + 2 * 54000, archaeosine tRNAguanine transglycosylase is classified into full-size or split types. Although the full-size type forms a homodimeric structure, the split type forms a heterotetrameric structure, consisting of two kinds of peptide. Interaction between the two subunits may contribute to the conformational stability of split ArcTGT) [Nomura 2013]; 150000 Da (gel filtration) [Nomura 2013]
pH optimum in Methanosarcina acetivorans: 7.5 [Nomura 2013]
pH range in Methanosarcina acetivorans: 7-9 (pH 7.0: about 50% of maximal activity, pH 9.0: about 50% oif maximal activity) [Nomura 2013]
Temperature optimum in Methanosarcina acetivorans: 37 °C (assay at) [Nomura 2013]
Cloning in Methanosarcina acetivorans: overexpression in Escherichia coli [Nomura 2013]
Natural substrates and products in Plasmodium falciparum: guanine34 in tRNA + 7-aminomethyl-7-carbaguanine -> 7-aminomethyl-7-carbaguanine34 in tRNA + guanine [Sawhney 2015]
Localisation in Plasmodium falciparum: apicoplast [Sawhney 2015]
Source tissue in Xenopus laevis: oocyte [Carbon 1983]
Molecular weight in Caenorhabditis elegans / Haemophilus influenzae / Helicobacter pylori / Mus musculus / Synechocystis sp. / Thermotoga maritima: sequence identities between prokaryotic, eukaryotic and archaebacterial enzymes [Romier 1997]

Enzyme: EC 2.4.2.29: tRNA-guanosine34 transglycosylase.
Protein in Escherichia coli: studied in [Okada 1979, Garcia 1993, Kittendorf 2001, Reuter 1994, Hoops 1995, Nonekowski 2001, Stengl 2005, Garcia 2009]; tgt (P0A847) [Hurt 2007]
Names used in Escherichia coli: QueTGT [Stengl 2005]; TGT [Hurt 2007, Garcia 2009]; tRNA-guanine transglycosylase [Garcia 2009]
Protein in Shigella flexneri: studied in [Romier 1997, Brenk 2003]; tgt (Q54177) [Hoertner 2007]
Names used in Shigella flexneri: TGT [Hoertner 2007]
Protein in Homo sapiens: studied in [Romier 1997, Ishiwata 2001, Ishiwata 2004, Stengl 2005]; QTRT1 (Q9BXR0) [Johannsson 2018]
Names used in Homo sapiens: TGT [Ishiwata 2004, Johannsson 2018]; QueTGT [Stengl 2005]; QTRT1 (catalytic subunit) [Johannsson 2018]; queuine tRNA-ribosyltransferase subunit 1 [Johannsson 2018]; tRNA guanine transglycosylase [Johannsson 2018]
Protein in Methanosarcina acetivorans: tgtA (Q8THU2), MA_0121 (Q8TUE6) (Q8THU2: Q8TUE6:) [Nomura 2013]
Names used in Methanosarcina acetivorans: ArcTGT [Nomura 2013]; tRNA-guanine transglycosylase [Nomura 2013]
Protein in Plasmodium falciparum: studied in [Sawhney 2015]
Names used in Plasmodium falciparum: TGT [Sawhney 2015]; tRNA-guanine 34 transglycosylase [Sawhney 2015]
Protein in Xenopus laevis: studied in [Carbon 1983]
Protein in Caenorhabditis elegans / Haemophilus influenzae / Helicobacter pylori / Mus musculus / Synechocystis sp. / Thermotoga maritima: studied in [Romier 1997]
Protein in Schizosaccharomyces pombe: studied in [Stengl 2005]
Names used in Schizosaccharomyces pombe: QueTGT [Stengl 2005]
Names used in Archaeoglobus fulgidus / Pyrococcus horikoshii: ArcTGT [Stengl 2005]
Protein in Methanosarcina acetivorans DSM 2834: tgtA (Q8THU2), MA_0121 (Q8TUE6) (Q8THU2: Q8TUE6:) [Nomura 2013]

References:
[Okada 1979] Okada, N.; Noguchi, S.; Kasai, H.; Shindo-Okada, N.; Ohgi, T.; Goto, T.; Nishimura, S. Novel mechanism of post-transcriptional modification of tRNA. Insertion of bases of Q precursors into tRNA by a specific tRNA transglycosylase reaction (1979), J. Biol. Chem., 254, 3067-3073.
[Garcia 1993] Garcia, G.A.; Koch, K.A.; Chong, S. tRNA-guanine transglycosylase from Escherichia coli. Overexpression, purification and quaternary structure (1993), J. Mol. Biol., 231, 489-497.
[Carbon 1983] Carbon, P.; Haumont, E.; Fournier, M.; de Henau, S.; Grosjean, H. Site-directed in vitro replacement of nucleosides in the anticodon loop of tRNA: application to the study of structural requirements for queuine insertase activity (1983), EMBO J., 2, 1093-1097.
[Romier 1997] Romier, C.; Meyer, J.E.W.; Suck, D. Slight sequence variations of a common fold explain the substrate specificities of tRNA-guanine transglycosylases from the three kingdoms (1997), FEBS Lett., 416, 93-98.
[Brenk 2003] Brenk, R.; Naerum, L.; Graedler, U.; Gerber, H.D.; Garcia, G.A.; Reuter, K.; Stubbs, M.T.; Klebe, G. Virtual screening for submicromolar leads of tRNA-guanine transglycosylase based on a new unexpected binding mode detected by crystal structure analysis (2003), J. Med. Chem., 46, 1133-1143.
[Ishiwata 2001] Ishiwata, S.; Katayama, J.; Shindo, H.; Ozawa, Y.; Itoh, K.; Mizugaki, M. Increased expression of queuosine synthesizing enzyme, tRNA-guanine transglycosylase, and queuosine levels in tRNA of leukemic cells (2001), J. Biochem., 129, 13-17.
[Kittendorf 2001] Kittendorf, J.D.; Barcomb, L.M.; Nonekowski, S.T.; Garcia, G.A. tRNA-guanine transglycosylase from Escherichia coli: Molecular mechanism and role of aspartate 89 (2001), Biochemistry, 40, 14123-14133.
[Reuter 1994] Reuter, K.; Chong, S.; Ullrich, F.; Kersten, H.; Garcia, G.A. Serine 90 is required for enzymic activity by tRNA-guanine transglycosylase from Escherichia coli (1994), Biochemistry, 33, 7041-7046.
[Hoops 1995] Hoops, G.C.; Townsend, L.B.; Garcia, G.A. Mechanism-based inactivation of tRNA-guanine transglycosylase from Escherichia coli by 2-amino-5-(fluoromethyl)pyrrolo[2,3-d]pyrimidin-4(3H)-one (1995), Biochemistry, 34, 15539-15544.
[Nonekowski 2001] Nonekowski, S.T.; Garcia, G.A. tRNA recognition by tRNA-guanine transglycosylase from escherichia coli: the role of U33 in U-G-U sequence recognition (2001), RNA, 7, 1432-1441.
[Ishiwata 2004] Ishiwata, S.; Ozawa, Y.; Katayama, J.; Kaneko, S.; Shindo, H.; Tomioka, Y.; Ishiwata, T.; Asano, G.; Ikegawa, S.; Mizugaki, M. Elevated expression level of 60-kDa subunit of tRNA-guanine transglycosylase in colon cancer (2004), Cancer Lett., 212, 113-119.
[Stengl 2005] Stengl, B.; Reuter, K.; Klebe, G. Mechanism and substrate specificity of tRNA-guanine transglycosylases (TGTs): tRNA-modifying enzymes from the three different kingdoms of life share a common catalytic mechanism (2005), Chembiochem, 6, 1926-1939.
[Hoertner 2007] Hoertner, S.R.; Ritschel, T.; Stengl, B.; Kramer, C.; Schweizer, W.B.; Wagner, B.; Kansy, M.; Klebe, G.; Diederich, F. Potent inhibitors of tRNA-guanine transglycosylase, an enzyme linked to the pathogenicity of the Shigella bacterium: charge-assisted hydrogen bonding (2007), Angew. Chem., 46, 8266-8269.
[Hurt 2007] Hurt, J.K.; Olgen, S.; Garcia, G.A. Site-specific modification of Shigella flexneri virF mRNA by tRNA-guanine transglycosylase in vitro (2007), Nucleic Acids Res., 35, 4905-4913.
[Garcia 2009] Garcia, G.A.; Chervin, S.M.; Kittendorf, J.D. Identification of the rate-determining step of tRNA-guanine transglycosylase from Escherichia coli (2009), Biochemistry, 48, 11243-11251.
[Nomura 2013] Nomura, Y.; Onda, Y.; Ohno, S.; Taniguchi, H.; Ando, K.; Oka, N.; Nishikawa, K.; Yokogawa, T. Purification and comparison of native and recombinant tRNA-guanine transglycosylases from Methanosarcina acetivorans (2013), Protein Expr. Purif., 88, 13-19.
[Sawhney 2015] Sawhney, B.; Chopra, K.; Misra, R.; Ranjan, A. Identification of Plasmodium falciparum apicoplast-targeted tRNA-guanine transglycosylase and its potential inhibitors using comparative genomics, molecular modelling, docking and simulation studies (2015), J. Biomol. Struct. Dyn., 33, 2404-2420.
[Johannsson 2018] Johannsson, S.; Neumann, P.; Ficner, R. Crystal structure of the human tRNA guanine transglycosylase catalytic subunit QTRT1 (2018), Biomolecules, 8, 81 .